Reaction: hexadecanoate + 1,2-Diacyl-sn-glycerol(14:0/16:1(9Z)) = Triacylglycerol (14:0/16:1(9Z)/16:0) + H2O
Not balanced or not checked.
Compounds:
- hexadecanoate (MNXM108; chebi:7896), C16H31O2, charge -1, SMILES CCCCCCCCCCCCCCCC(=O)[O-]
- 1,2-Diacyl-sn-glycerol(14:0/16:1(9Z)) (MNXM1091499; biggM:12dgr1401619Z)
- Triacylglycerol (14:0/16:1(9Z)/16:0) (MNXM1094159; biggM:tag1401619Z160)
- H2O (WATER; mnx:WATER), H2O, charge 0, SMILES [H]O[H]

The same reaction in each source database:
- BiGG: H+ + Hexadecanoate (n-C16:0) + 1,2-Diacyl-sn-glycerol(14:0/16:1(9Z)) = H2O H2O + Triacylglycerol (14:0/16:1(9Z)/16:0)

Names: Triacylglycerol acylhydrolase (14:0/16:1(9Z)/16:0)

Source identifiers: BiGG TAGAH_MYRS_HDE_PALM_c
MetaNetX MNXR162863
